CAMSAP1-DT (Homo sapiens): relations recorded in Comparative Toxicogenomics Database

CAMSAP1-DT is affected by gold molecular entity [PMID 34973136].